Recon3D: Vitamin A metabolism
Organism: Homo sapiens
47 reactions and 41 genes.

1. Retinyl ester hydrolase (11-cis), extracellular
   Fatty acid 11-cis-retinol + H2O → R total 2 position + H+ + 11-cis-Retinol  (extracellular space)

2. Retinyl ester hydrolase, extracellular
   H2O + Fatty acid retinol → R total 2 position + H+ + All-trans-Retinol  (extracellular space)

3. Alcohol Dehydrogenase
   NAD+ + All-trans-Retinol → H+ + NADH + All-trans-Retinal  (endoplasmic reticulum)
   Genes: HSD17B6 or RDH5 or ADHFE1 or SDR16C5 or ADH6 or ADH1A or ADH7 or ADH1B or ADH5 or ADH4 or ADH1C

4. RE2651
   All-trans-Retinal ⇌ Cis-9-retinal  (endoplasmic reticulum)

5. Retinal Dehydrogenase
   H2O + NAD+ + Cis-9-retinal ⇌ 9-cis-retinoate + 2 H+ + NADH  (endoplasmic reticulum)

6. RE2658
   Retinoate ⇌ 9-cis-retinoate  (endoplasmic reticulum)

7. RE2655
   All-trans-Retinal ⇌ Cis-13-retinal  (endoplasmic reticulum)

8. Retinal Dehydrogenase
   H2O + NAD+ + Cis-13-retinal ⇌ 2 H+ + NADH + Retinoate  (endoplasmic reticulum)

9. RE2659
   Retinoate ⇌ 13-cis-retinoate  (endoplasmic reticulum)

10. Retinal Dehydrogenase
   H2O + NAD+ + Cis-13-retinal ⇌ 13-cis-retinoate + 2 H+ + NADH  (endoplasmic reticulum)

11. UDP-glucuronosyltransferase 1-10 precursor, microsomal (13-cis)
   13-cis-retinoate + UDP-D-glucuronate → 13-cis-retinoyl glucuronide + UDP  (endoplasmic reticulum)
   Genes: UGT1A8 or UGT1A10 or UGT1A9 or UGT2B11 or UGT2B17 or UGT2B4 or UGT1A6 or UGT1A4 or UGT1A3 or UGT1A5 or UGT2B10 or UGT2B15 or UGT2B28 or UGT1A7 or UGT1A1

12. UDP-glucuronosyltransferase 1-10 precursor, microsomal, EC 2.4.1.17
   Retinoate + UDP-D-glucuronate → Retinoyl glucuronide + UDP  (endoplasmic reticulum)
   Genes: UGT1A10 or UGT1A8

13. Retinal:NAD+ Oxidoreductase
   H2O + NAD+ + All-trans-Retinal → 2 H+ + NADH + Retinoate  (endoplasmic reticulum)
   Genes: ALDH1A2 or ALDH1A1

14. Beta-Carotene dioxygenase, EC 1.14.99.36, 1.13.11.63
   Beta-Carotene + O2 → 2 All-trans-Retinal  (cytosol)
   Genes: BCO1

15. Retinal dehydrogenase (NADPH)
   H2O + NADP+ + All-trans-Retinal → 2 H+ + NADPH + Retinoate  (cytosol)

16. 4-oxo-retinoic acid formation (oxidation)
   O2 + 2 Retinoate → 2 4-oxo-retonoic acid  (cytosol)

17. 13-cis-4-oxo-retinoic acid isomerase
   4-oxo-retonoic acid ⇌ 13-cis-oxo-retinoic acid  (cytosol)

18. 13-cis-retinoic acid isomerase
   Retinoate ⇌ 13-cis-retinoate  (cytosol)
   Genes: GSTM1 or GSTM1

19. Glucuronosyltransferase
   13-cis-retinoate + UDP-D-glucuronate → 13-cis-retinoyl glucuronide + UDP  (cytosol)
   Genes: UGT1A1

20. 13-cis-4-oxo-retinoic acid formation (oxidation)
   2 13-cis-retinoate + O2 → 2 13-cis-oxo-retinoic acid  (cytosol)

21. RE2658
   Retinoate ⇌ 9-cis-retinoate  (cytosol)

22. Retinoic acid hydroxylation (P450), EC 1.14.14.1
   H+ + NADPH + O2 + Retinoate → H2O + 4 hydroxy retinoic acid + NADP+  (cytosol)

23. Retinal isomerase (11-cis), EC 5.2.1.3
   All-trans-Retinal ⇌ 11-cis-Retinal  (cytosol)

24. Retinol dehydrogenase (11-cis,NADH), EC 1.1.1.315
   NAD+ + 11-cis-Retinol ⇌ H+ + NADH + 11-cis-Retinal  (cytosol)
   Genes: RDH5

25. Retinal isomerase (9-cis)
   All-trans-Retinal ⇌ Cis-9-retinal  (cytosol)

26. Retinol dehydrogenase (9-cis,NADH), EC 1.1.1.315
   NAD+ + 9-cis-retinol ⇌ H+ + NADH + Cis-9-retinal  (cytosol)
   Genes: RDH5

27. Retinol dehydrogenase (all-trans), EC 1.1.1.105, 1.1.1.1
   NAD+ + All-trans-Retinol ⇌ H+ + NADH + All-trans-Retinal  (cytosol)
   Genes: RDH5 or RDH16

28. Retinal dehydrogenase, EC 1.2.1.36
   H2O + NAD+ + All-trans-Retinal → 2 H+ + NADH + Retinoate  (cytosol)

29. HMR 6672
   Cis-13-retinal ⇌ All-trans-Retinal  (cytosol)

30. NADP-Retinol Dehydrogenase
   NADP+ + All-trans-Retinol → H+ + NADPH + All-trans-Retinal  (endoplasmic reticulum)
   Genes: RDH11 or DHRS9 or RDH8 or RDH10 or RDH12 or DHRS3

31. Retinyl ester hydrolase (9-cis), extracellular
   Fatty acid 9-cis-retinol + H2O → R total 2 position + H+ + 9-cis-retinol  (extracellular space)

32. Lecithin retinol acyltransferase (11-cis)
   Phosphatidylcholine (homo sapiens) + 11-cis-Retinol → Fatty acid 11-cis-retinol + Lysophosphatidylcholine (homo sapiens)  (cytosol)

33. Retinyl ester hydrolase (11-cis)
   Fatty acid 11-cis-retinol + H2O → R total 2 position + H+ + 11-cis-Retinol  (cytosol)

34. Retinol dehydrogenase (11-cis,NADPH), EC 1.1.1.-
   NADP+ + 11-cis-Retinol → H+ + NADPH + 11-cis-Retinal  (cytosol)
   Genes: RDH13 or RDH12 or RDH11 or RDH14 or SDR16C5

35. Retinol isomerase (11-cis), EC 5.2.1.7
   All-trans-Retinol ⇌ 11-cis-Retinol  (cytosol)

36. Lecithin retinol acyltransferase (9-cis)
   Phosphatidylcholine (homo sapiens) + 9-cis-retinol → Fatty acid 9-cis-retinol + Lysophosphatidylcholine (homo sapiens)  (cytosol)

37. Retinyl ester hydrolase (9-cis)
   Fatty acid 9-cis-retinol + H2O → R total 2 position + H+ + 9-cis-retinol  (cytosol)

38. Retinol dehydrogenase (9-cis,NADPH), EC 1.1.1.-
   NADP+ + 9-cis-retinol → H+ + NADPH + Cis-9-retinal  (cytosol)
   Genes: SDR16C5 or RDH13 or RDH12 or RDH11 or RDH14 or RDH8

39. Retinol isomerase (9-cis)
   All-trans-Retinol ⇌ 9-cis-retinol  (cytosol)

40. Retinal dehydrogenase
   H2O + NAD+ + Cis-13-retinal → 13-cis-retinoate + 2 H+ + NADH  (cytosol)

41. Retinol dehydrogenase (all-trans,NADPH), EC 1.1.1.300, 1.1.1.-
   NADP+ + All-trans-Retinol → H+ + NADPH + All-trans-Retinal  (cytosol)
   Genes: RDH10 or RDH13 or RDH12 or RDH11 or SDR16C5 or RDH14 or RDH8

42. Retinol dehydrogenase (13-cis,NADH)
   NAD+ + Cis-13-retinol ⇌ H+ + NADH + Cis-13-retinal  (cytosol)
   Genes: RDH5

43. Retinal dehydrogenase (NADPH)
   H2O + NADP+ + Cis-13-retinal → 13-cis-retinoate + 2 H+ + NADPH  (cytosol)

44. Retinol acyltransferase
   Rtotal2coa c + All-trans-Retinol → CoA + Fatty acid retinol  (cytosol)

45. Retinyl ester hydrolase
   H2O + Fatty acid retinol → R total 2 position + H+ + All-trans-Retinol  (cytosol)
   Genes: PNPLA4

46. Lecithin retinol acyltransferase
   Phosphatidylcholine (homo sapiens) + All-trans-Retinol → Lysophosphatidylcholine (homo sapiens) + Fatty acid retinol  (cytosol)
   Genes: LRAT

47. Retinol isomerase (13-cis)
   All-trans-Retinol ⇌ Cis-13-retinol  (cytosol)